# The TRAP transporter TatT protein component (TatT) family (TC 9.A.81)

Transporter Classification Database family. Class 9: Incompletely Characterized Transport Systems; subclass 9.A: Recognized transporters of unknown biochemical mechanism. 5 transport systems.

9.A.81.1.1  TatT, a potentially novel bacterial transport system for fatty acids and other hydrophobic substrances. It may be an auxillary subunit of one or more TRAP-T system(s). See family description for details.
  Example: TatT of Methylococcus capsulatus
  Substrates: fatty acid, cholesterol, sterol
  Protein: UQN13654.1 - TRAP transporter TatT component family protein - Methylococcus capsulatus

9.A.81.1.2  Uncharacterized protein of 276 aas with one N-terminal TMS.
  Example: UP of Planctomycetota bacterium
  Protein: MCB9895653.1 - MAG: hypothetical protein H6839_14495 - Planctomycetota bacterium - 1 TMS

9.A.81.1.3  Uncharacterized protein of 259 aas and one N-terminal TMS.
  Example: UP of Nitrospinota bacterium
  Protein: MCH8932943.1 - MAG: hypothetical protein IH923_07755 - Nitrospinota bacterium - 1 TMS

9.A.81.1.4  Uncharacterized protein of 258 aas and 1 N-terminal TMS.
  Example: UP of Flavobacteriales bacterium (hot springs metagenome)
  Protein: MBI1285953.1 - MAG: hypothetical protein GC178_00055 - Flavobacteriales bacterium

9.A.81.1.5  Uncharacterized protein of 292 aas and 1 N-terminal TMS.
  Example: UP of bacterium (freshwater metagenome)
  Protein: NBO37220.1 - MAG: hypothetical protein EBU99_01415 - bacterium